# nuclear outer membrane-ER membrane network
Organism: Homo sapiens
Source: HumanCellMap, localization

Members (371):
- AAAS, ABCA3, ABCC4, ACSL3, ADAM17, ADCY9, ADIPOR2, AGPAT1, AGPAT3, AHCTF1, AIFM2, AKAP11, ALDH3A2, ALG3, ALG9, ANKLE2, ANO10, ANO6, ANO8, APOL2, AREL1, ARHGAP1, ARL6IP5, ARV1, ATF6, ATL1, ATL2, ATP13A1, ATP2A2, ATP6AP2, AUP1, BCAP29, BCAP31, BET1, BNIP1, BRI3BP, BTN3A3, C18orf32, C19orf25, C1orf43, C2CD2L, C6orf47, CAMLG, CCDC47, CCPG1, CDK5RAP3, CDKAL1, CDS2, CERS1, CERS2
- CERS4, CERS5, CERS6, CHMP7, CHP1, CHPT1, CISD2, CKAP4, CLCC1, CLGN, CLMN, CLN8, CLPTM1, CYB5A, CYP51A1, DDHD2, DDRGK1, DGKE, DHCR24, DHCR7, DHRS13, DHRS7, DNAJB14, DNAJC1, DNAJC14, DNAJC16, DNAJC25, DOLPP1, DPY19L1, EBP, EBPL, EI24, EIF2AK3, EIF3K, ELOVL2, ELOVL4, EMC2, EMC7, EMC8, EMD, ESYT1, ESYT2, FADS2, FAF2, FAM114A2, FAM169A, FAM241A, FDFT1, FITM2, FNDC3A
- FRAS1, GBA2, GGCX, GGT7, GOSR2, GPAT3, GPAT4, GPR180, GPR89A, GRAMD1B, GRAMD4, H2BC5, H3C11, H4C4, HACD2, HACD3, HERPUD1, HLA-C, HM13, HMGCR, HMOX2, HSD17B12, ICMT, INF2, IP6K1, ITPR1, ITPR2, ITPR3, ITPRIP, JAG2, JAGN1, JPH1, KCNQ5, KRT77, KRTCAP2, KTN1, LBR, LCLAT1, LDAF1, LEMD3, LIFR, LMAN1, LMBR1, LMF2, LMNA, LMNB1, LMNB2, LNPK, LPCAT1, LPCAT2
- LPCAT3, LPGAT1, LRIG2, LRIG3, LRRC59, LRRC8D, LSG1, LYSMD3, MACO1, MARCHF6, MBOAT2, MBOAT7, MFSD10, MIA2, MMGT1, MOSPD2, MTDH, MTMR3, MXRA7, NBAS, NCAPD2, NDC1, NEMP1, NFXL1, NPLOC4, NSDHL, NSFL1C, NUP133, NUP153, NUP155, NUP160, NUP35, NUP42, NUP98, NUS1, ORMDL2, OSBPL2, OSBPL8, PARP16, PBXIP1, PDCL, PDE3B, PDZD8, PEDS1, PGRMC1, PGRMC2, PIGB, PIGU, PIGW, PKD2
- PKMYT1, PLXNB2, PML, POM121C, POMK, POR, PPP1R15B, PRAF2, PREB, PTDSS1, PTDSS2, PTPN1, PTPN2, RAB11A, RAB11B, RAB27A, RAB29, RAB3GAP1, RAB3GAP2, RABL3, REEP1, REEP2, REEP4, REEP5, REEP6, RER1, RETREG1, RETREG2, RETREG3, RETSAT, RFT1, RINT1, RPL24, RRBP1, RTN1, RTN3, RTN4, RUSF1, SACM1L, SAMD4A, SC5D, SCD, SCD5, SCFD1, SEC16A, SEC22B, SEC61B, SEC62, SEC63, SELENOS
- SENP1, SENP2, SLC27A2, SLC27A3, SLC27A4, SLC33A1, SLC41A3, SLC9A1, SLMAP, SMCR8, SMPD2, SMPD4, SNAP29, SNAP47, SNX19, SOAT1, SPCS2, SPDL1, SPTLC1, SPTLC2, SRP54, SRP72, SRPRA, SRPRB, SSR1, SSR3, ST7, STBD1, STIM1, STIM2, STING1, STT3A, STT3B, STX18, STX5, SUCO, SUN1, SUN2, SYAP1, SYNE1, SYNE2, SYNE3, SYVN1, TACC1, TACC2, TAP1, TAP2, TAPT1, TBC1D20, TBL2
- TEX2, TEX264, TLCD1, TLCD2, TM9SF2, TMCC3, TMCO1, TMED8, TMEM106C, TMEM109, TMEM120B, TMEM131, TMEM131L, TMEM161A, TMEM201, TMEM209, TMEM214, TMEM230, TMEM245, TMEM35B, TMEM38B, TMEM39A, TMEM41B, TMEM67, TMEM9, TMPO, TMTC2, TMX1, TMX2, TMX3, TMX4, TOR1AIP1, TOR1AIP2, TOX3, TP53I11, TRAM1, TRIM13, TRPM7, TYW1, TYW1B, UBB, UBE2J1, UBE4A, UBXN4, UBXN8, UFL1, UGT8, USE1, USP20, USP33
- VAPA, VAPB, VCP, VEZT, VKORC1L1, VMA12, VMA21, VMA22, VMP1, VRK2, WDR41, WFS1, WWOX, XPO6, YIF1A, YIF1B, YIPF5, ZC3HAV1, ZFYVE27, ZNF622, ZW10